a malonyl-[MbtD non-ribosomal peptide synthase] (cpd48818) in ModelSEED biochemistry

formula C17H27N3O11PR2S, charge -1; SMILES *[NH2+][C@@H](COP(=O)([O-])OCC(C)(C)[C@@H](O)C(=O)NCCC(=O)NCCSC(=O)CC(=O)[O-])C(*)=O

MetaCyc Malonyl-NRPS

Formed in:
- Malonyl-CoA + an [MbtD non-ribosomal peptide synthase] <=> CoA + a malonyl-[MbtD non-ribosomal peptide synthase] (rxn57824)
Consumed in:
- 2 NADPH + Salicyl-NRPS + L-Threonyl-Threonyl-Carrier-Proteins + a malonyl-[MbtD non-ribosomal peptide synthase] + N6-[(2Z)-unsaturated long-chain fatty acyl]-N6-hydroxy-L-lysyl-[MbtE peptidyl-carrier protein] + N6-hydroxy-L-lysyl-[MbtF peptidyl-carrier domain] <=> 2 H2O + 2 NADP + 2 ACP + a pre-mycobactin + an [MbtD non-ribosomal peptide synthase] + a holo-[MbtE peptidyl-carrier protein] + a holo-[MbtF peptidyl-carrier domain] (rxn57543)